Reaction catalysed:
- benzoyl-CoA + 3 malonyl-CoA + 2 H(+) = 2,4,6-trihydroxybenzophenone + 3 CO2 + 4 CoA
Rhea reactions: benzoyl-CoA + 3 malonyl-CoA + 2 H(+) = 2,4,6-trihydroxybenzophenone + 3 CO2 + 4 CoA (RHEA:35143)

Swiss-Prot proteins (2 in 2 organisms):
- Garcinia mangostana (Mangosteen): BPS (L7NCQ3)
- Hypericum androsaemum (Tutsan): BPS (Q8SAS8)

This is EC 2.3.1.220, 2,4,6-trihydroxybenzophenone synthase.
Other names: benzophenone synthase
Class: Transferases (EC 2.-.-.-) > Acyltransferases (EC 2.3.-.-) > Transferring groups other than amino-acyl groups (EC 2.3.1.-)
Comments:
- Involved in the biosynthesis of plant xanthones.
- The enzyme from the plant Hypericum androsaemum L can use 3-hydroxybenzoyl-CoA instead of benzoyl-CoA, but with lower activity (cf. EC 2.3.1.151).
